Curated chemical-gene interactions, Comparative Toxicogenomics Database
Organism: Mus musculus

Interactions in context:
- FAAH protein results in increased susceptibility to the compound (PMID 21428410)

Compound: 1-oxo-1-(5-(2-pyridyl)-2-yl)-7-phenylheptane (MeSH C495479)
